Relations of Homo sapiens RPA1 in Comparative Toxicogenomics Database, through Pathway Commons
Pathway Commons computed the links between genes from records about chemicals. Many just mean that two genes share a chemical or a treatment in the cited papers.

RPA1 has its expression controlled by CYP3A4 [PMID 33884520]; FGF2 [PMID 37664457].
RPA1 is affected by AM-251 [PMID 16500647]; Arsenic [PMID 25304211]; Bisphenol B [PMID 34186270]; Cuprizon [PMID 34122009]; Enterolactone [PMID 19167446]; FR900359 [PMID 37730182]; Glyphosate [PMID 31295307]; Lactic Acid [PMID 30851411]; N(alpha)-methyl-L-tryptophan [PMID 31054353]; Resveratrol [PMID 12569576, 19167446, 33775663]; all-trans-retinoic acid [PMID 33167477]; benzo[a]pyrene [PMID 30157460]; biphenyl-4-amine [PMID 24857880]; bisphenol A [PMID 21786754, 22121209, 25181051, 29275510, 30816183, 30903817 and 4 more]; bisphenol F [PMID 34186270]; butanal [PMID 26079696]; cannabidiol [PMID 36519830]; carbamazepine [PMID 24752500]; cisplatin [PMID 30871063]; clozapine [PMID 34122009]; copper(II) sulfate [PMID 19549813]; coumestrol [PMID 19167446]; cyclosporin A [PMID 25562108]; diclofenac [PMID 24752500]; diuron [PMID 35967413].
RPA1 is affected by doxorubicin [PMID 36634904]; gefitinib [PMID 16685379]; hydrogen peroxide [PMID 12419474]; ivermectin [PMID 32959892]; lead(0) [PMID 28903495]; leflunomide [PMID 28988120]; menadione [PMID 20044591]; methylmercury chloride [PMID 28001369]; ochratoxin A [PMID 22124623]; oxaliplatin [PMID 17762391]; paracetamol [PMID 21420995]; perfluorooctanoic acid [PMID 26879310]; phenobarbital [PMID 19159669]; ribonucleotide; sunitinib [PMID 31533062]; tert-butyl hydroperoxide [PMID 12419474, 15336504]; trichostatin A [PMID 24935251]; troglitazone [PMID 19140230]; uranium atom [PMID 15672453]; zidovudine [PMID 21192964].